Synthetic pathway for preparation of 4a-4j
2-(2-(4-Benzoylpiperazin-1-yl)ethyl)isoindoline-1,3-dione derivatives: Synthesis, docking and acetylcholinesterase inhibitory evaluation as anti-alzheimer agents. Ahmad Mohammadi-Farani, et al. Iran J Basic Med Sci. 2017 Jan;20(1):59-66. PMC5243976, SF1
